Organism: Escherichia coli O127:H6 (strain E2348/69 / EPEC)

Sub-pathway: L-histidine from 5-phospho-alpha-D-ribose 1-diphosphate
Step 1 of 9: ATP phosphoribosyltransferase, gene hisG (E2348C_2160), UniProt B7UT56, EC 2.4.2.17
  1-(5-phospho-beta-D-ribosyl)-ATP + diphosphate = 5-phospho-alpha-D-ribose 1-diphosphate + ATP [RHEA:18473]
  Cofactors: Mg(2+)
  Regulation: Feedback inhibited by histidine.
  Location: Cytoplasm
  Evidence for the pathway: by sequence model
Step 4 of 9: 1-(5-phosphoribosyl)-5-[(5-phosphoribosylamino)methylideneamino] imidazole-4-carboxamide isomerase, gene hisA (E2348C_2165), UniProt B7UT61, EC 5.3.1.16
  1-(5-phospho-beta-D-ribosyl)-5-[(5-phospho-beta-D-ribosylamino)methylideneamino]imidazole-4-carboxamide = 5-[(5-phospho-1-deoxy-D-ribulos-1-ylimino)methylamino]-1-(5-phospho-beta-D-ribosyl)imidazole-4-carboxamide [RHEA:15469]
  Location: Cytoplasm
  Evidence for the pathway: by sequence model
Step 5 of 9: Imidazole glycerol phosphate synthase subunit HisF, gene hisF (E2348C_2166), UniProt B7UT62, EC 4.3.2.10
  5-[(5-phospho-1-deoxy-D-ribulos-1-ylimino)methylamino]-1-(5-phospho-beta-D-ribosyl)imidazole-4-carboxamide + L-glutamine = D-erythro-1-(imidazol-4-yl)glycerol 3-phosphate + 5-amino-1-(5-phospho-beta-D-ribosyl)imidazole-4-carboxamide + L-glutamate + H(+) [RHEA:24793]
  Location: Cytoplasm
  Evidence for the pathway: by sequence model
Step 7 of 9: Histidinol-phosphate aminotransferase, gene hisC (E2348C_2162), UniProt B7UT58, EC 2.6.1.9
  L-histidinol phosphate + 2-oxoglutarate = 3-(imidazol-4-yl)-2-oxopropyl phosphate + L-glutamate [RHEA:23744]
  Cofactors: pyridoxal 5'-phosphate
  Evidence for the pathway: by sequence model

Pathway: L-histidine biosynthesis (amino-acid biosynthesis) in Escherichia coli O127:H6 (strain E2348/69 / EPEC).
